Organism: Homo sapiens
EC: 3.6.1.9, 2.1.1.-
General function: Involved in O-methyltransferase activity
Specific function: Unknown. The presence of the putative catalytic domain of S-adenosyl-L-methionine binding argues for a methyltransferase activity
Domains: Methyltransf_2 (PF00891), Maf (PF02545)

Associated metabolites
S-Adenosylmethionine

Gene Ontology
Component: cell part; intracellular part; cytoplasm
Function: transferase activity, transferring one-carbon groups; methyltransferase activity; o-methyltransferase activity; transferase activity; catalytic activity

References
PMID 14702039, PMID 15489334, PMID 18669648, PMID 19690332, PMID 18691976, PMID 17081983, PMID 19413330, PMID 15772651, PMID 18318008, PMID 9736779

Protein: N-acetylserotonin O-methyltransferase-like protein (gene ASMTL, UniProt O95671, HMDBP09008); also called ASMTL